Pathway figure: Comparison of gene clusters for biosynthesis of the S
Paper: Molecular Cloning and Characterization of Genes for Shigella sonnei Form I O Polysaccharide: Proposed Biosynthetic Pathway and Stable Expression in a Live Salmonella Vaccine Vector . De-Qi Xu, et al. Infect Immun. 2002 Aug;70(8):4414-4423. PMC128211, F4

Caption: Comparison of gene clusters for biosynthesis of the S. sonnei form I Ps and P. shigelloides O17 Ps. (A) Composite S. sonnei 53G form I gene cluster and flanking regions derived from sequences AF285971, AF294823, and AF455358. ORFs are identified numerically as defined in Table and also by gene designations (). (B) S. sonnei 53G form I gene cluster reported by Houng and Venkatesan (). (C) Partial S. sonnei HW383 form I gene cluster determined by Chida et al. (). (D) Composite P. shigelloides O17 Ps gene cluster derived from sequences AF285970 and AB025970. ORFs are identified numerically and by gene names (). The ORFs associated with form I Ps biosynthesis are shaded.
